MNXR178981: TRANS-RXNAVI-26732.ce.brachyexp.CPD0-1048_CPD0-1048

Reaction: H(+) [side 1] + octyl alpha-D-glucose [side 1] + ADP [side 1] + phosphate [side 1] = octyl alpha-D-glucose [side 2] + ATP [side 1] + H2O [side 1]
Mass and charge balanced. Transport between compartments.
Compounds:
- H(+) (MNXM1; mnx:PROTON), H, charge 1, SMILES [H+]
- octyl alpha-D-glucose (MNXM20057; chebi:71630), C14H28O6, charge 0, SMILES CCCCCCCCO[C@H]1O[C@H](CO)[C@@H](O)[C@H](O)[C@H]1O
- ADP (MNXM40333; chebi:456216), C10H12N5O10P2, charge -3, SMILES NC1=NC=NC2=C1N=CN2[C@@H]1O[C@H](COP(=O)([O-])OP(=O)([O-])[O-])[C@@H](O)[C@H]1O
- phosphate (MNXM9; chebi:43474), HO4P, charge -2, SMILES [H]OP(=O)([O-])[O-]
- ATP (MNXM3; chebi:30616), C10H12N5O13P3, charge -4, SMILES NC1=NC=NC2=C1N=CN2[C@@H]1O[C@H](COP(=O)([O-])OP(=O)([O-])OP(=O)([O-])[O-])[C@@H](O)[C@H]1O
- H2O (WATER; mnx:WATER), H2O, charge 0, SMILES [H]O[H]

The same reaction in each source database:
- ModelSEED rxn29761 (TRANS-RXNAVI-26732.ce.brachyexp.CPD0-1048_CPD0-1048): H2O [inside] + ATP [inside] + Glcp-alpha-octyl [outside] = ADP [inside] + Phosphate [inside] + H+ [inside] + Glcp-alpha-octyl [inside]
